Mir691 (MGI:MGI:3639287)
Organism: Mus musculus
Type: Gene Ontology causal activity model

Annotated activities:
- Mir691 acts causally upstream of or within cellular response to mechanical stimulus [PMID 25959411]